Kinetic measurements of one enzymatic reaction
Homo sapiens: enzyme, SLC22A2 (O15244). Source: Characterization of regulatory mechanisms and states of human organic cation transporter 2 (PMID 16394027).
  - forward direction
  - forward direction; inhibited by Tetraethylammonium
  - forward direction; inhibited by Cimetidine
  - forward direction; inhibited by Tetrapentylammonium
  - forward direction; inhibited by Amiloride
  - forward direction; inhibited by Calmidazolium
Homo sapiens: enzyme, SLC22A1 (O15245). Source: Amino acids in transmembrane helix 1 confer major functional differences between human and mouse orthologs of the polyspecific membrane transporter OCT1 (PMID 35469921).
  - forward direction
Mus musculus: enzyme, Slc22a1 (O08966). Source: Amino acids in transmembrane helix 1 confer major functional differences between human and mouse orthologs of the polyspecific membrane transporter OCT1 (PMID 35469921).
  - forward direction

Reaction: 4-[4-(Dimethylamino)styryl]-N-methylpyridinium <-> 4-[4-(Dimethylamino)styryl]-N-methylpyridinium (SABIO-RK)